SynGO synapse annotation of Rpl10
GO-CAM causal activity model. Organism: Mus musculus.
Rationale: 11/5/2018 Pim rule: NAS_CPLX_1 rationale: Ribosomes are present in the axonal compartment (Fig.1, RL22 used as marker protein using the RiboTag mouse line; electron and fluorescence microscopy) and protein translation is shown to occur in this compartment (PMID:27321671). RL10 is a generally accepted constituent of the ribosome. No functions of RL10 are known independent from the ribosomal complex. Inference to term "translation (GO:0006412)" occurs_in "presynapse (GO:0098793)" is trivial. C_ref CC: SynGO ID #1681 ("presynaptic ribosome") P_inf CC: SynGO ID #631 P_inf CC additional: - Distler et al.(2014), PMID:25211037, Table S1, prep:synapse Complex membership: RL10 protein is a fixed member of the 60S ribosomal subunit complex. - Shown in crystal structure (PMID:28138070, see Fig.1, name: ul16) - GO annotations to "structural constituent of ribosome (GO:0003735)" (ISO and IEA). Experimental description: Briefly adult mouse brains (2-16 months, 20 animals, 10 g wet weight) were homogenized ... p. 915

Annotated activities:
1. activity of Rpl10 [PMID 16452087]
   part of: translation at presynapse [PMID 16452087]

Gene products: Rpl10